MNXR162737: Transport of Sphingomyelin (D18:0/24:1), Active Transport

Reaction: H(+) (MNXM1) [side 1] + ADP (MNXM40333) [side 1] + Sm (D18:0/24:1), Sphingomyelin (MNXM744886) [side 2] + phosphate (MNXM9) [side 1] = ATP (MNXM3) [side 1] + Sm (D18:0/24:1), Sphingomyelin (MNXM744886) [side 1] + H2O (WATER) [side 1]
Mass and charge balanced. Transport between compartments.
Compounds:
- H(+) (MNXM1; mnx:PROTON), H, charge 1, SMILES [H+]
- ADP (MNXM40333; chebi:456216), C10H12N5O10P2, charge -3, SMILES NC1=NC=NC2=C1N=CN2[C@@H]1O[C@H](COP(=O)([O-])OP(=O)([O-])[O-])[C@@H](O)[C@H]1O
- Sm (D18:0/24:1), Sphingomyelin (MNXM744886; biggM:sphmyln180241_hs), C47H96N2O6P, charge 1, SMILES CCCCCCCC/C=C/CCCCCCCCCCCCCC(=O)NC(COP(=O)(O)OCC[N+](C)(C)C)C(O)CCCCCCCCCCCCCCC
- phosphate (MNXM9; chebi:43474), HO4P, charge -2, SMILES [H]OP(=O)([O-])[O-]
- ATP (MNXM3; chebi:30616), C10H12N5O13P3, charge -4, SMILES NC1=NC=NC2=C1N=CN2[C@@H]1O[C@H](COP(=O)([O-])OP(=O)([O-])OP(=O)([O-])[O-])[C@@H](O)[C@H]1O
- H2O (WATER; mnx:WATER), H2O, charge 0, SMILES [H]O[H]

The same reaction in each source database:
- BiGG SPHMYLN180241_hs_ATPt (Transport of Sphingomyelin (D18:0/24:1), Active Transport): ADP C10H12N5O10P2 [cytosol] + H+ [cytosol] + Phosphate [cytosol] + Sm (D18:0/24:1), Sphingomyelin [extracellular] = ATP C10H12N5O13P3 [cytosol] + H2O H2O [cytosol] + Sm (D18:0/24:1), Sphingomyelin [cytosol]
